# Phenyl acetate
KEGG compound C15583

Properties
  Formula: C8H8O2
  Exact mass: 136.0524
  Mol weight: 136.15

Reactions
  Phenyl acetate + H2O <=> Phenol + Acetate (R07342, EC 3.1.1.2)

Comment
  Generic compound in reaction hierarchy
  Phenyl acetate (non-generic)

Cross-references
  PubChem: 17396575
  ChEBI: 8082
  PDB-CCD: QY9[PDBj]
  NIKKAJI: J32.787E
